Organism: Homo sapiens

Regulation collected from pathway and interaction resources:
1. MAPK14 (Mitogen-activated protein kinase 14) inhibits [this gene product] [ACSN, NCI-PID, Wang; PMID 10747897, 11274345, 12697810, 12944472, 15649893, 16648474, 17255949, 20516082, 10788511, 11030334, 15121840]
2. PPP3CA (Protein phosphatase 3 catalytic subunit alpha) activates [this gene product] [DEPOD, DIP, ELM, KEGG, KEGG-MEDICUS, SIGNOR, SPIKE, Wang; PMID 11030334, 9660947, 24954618, 10860980, 16407284, 32645368, 11062529, 18676376, 21880741, 12594826]
3. MDM2 (E3 ubiquitin-protein ligase Mdm2) inhibits [this gene product] [ACSN, SIGNOR; PMID 11715018, 11923280, 15084260, 15169778, 16307918, 17158541, 19321440, 20679392, 24777531]
4. CSNK1A1 (Casein kinase I isoform alpha) acts on [this gene product] [ACSN, NCI-PID, NetPath, SPIKE, Wang; PMID 11980723, 15121840, 16511445, 21233202, 7641885, 16880514, 10788511, 11030334]
5. GSK3B (Glycogen synthase kinase-3 beta) inhibits [this gene product] [NCI-PID, NetworKIN, SIGNOR, TCRcuration, Wang; PMID 17570479, 10788511, 11030334, 15121840, 15276472, 23109003, 9072970]
6. MAPK9 (Mitogen-activated protein kinase 9) inhibits [this gene product] [ACSN, BioGRID, NetworKIN, SIGNOR, Wang; PMID 10978313, 11274345, 16648474, 15184502, 15958558, 17570479, 14517246]
7. NFATC1 (Nuclear factor of activated T-cells, cytoplasmic 1) activates [this gene product] [ACSN, NetPath, Wang; PMID 11030334, 11402342, 15657420, 16455648, 18078995, 18299389, 19915002]
8. MAPK8 (Mitogen-activated protein kinase 8) inhibits [this gene product] [ACSN, NCI-PID, NetworKIN, SIGNOR; PMID 10978313, 11274345, 16648474, 17570479, 15743762, 14517246]
9. PPP3CB (Serine/threonine-protein phosphatase 2B catalytic subunit beta isoform) activates [this gene product] [DEPOD, HPRD, HPRD-phos, KEGG-MEDICUS, NetPath, SIGNOR, SPIKE, Wang; PMID 11030334, 9660947, 8631904, 11062529, 18676376, 12594826]
10. PPP3R1 (Calcineurin subunit B type 1) activates [this gene product] [ELM, HPRD, KEGG-MEDICUS, SIGNOR, SPIKE; PMID 10860980, 16407284, 32645368, 16473827, 11030334]
11. CASP3 (Caspase-3) inhibits [this gene product] [ACSN, Wang; PMID 16455648, 17613518, 19900451, 9390557]
12. MAPK10 (Mitogen-activated protein kinase 10) inhibits [this gene product] [ACSN, NetworKIN, Wang; PMID 10978313, 11274345, 16648474, 17570479]
13. PPP3CA+PPP3R1 complex activates [this gene product] [KEGG-MEDICUS, SIGNOR; PMID 11030334, 11062529, 18676376, 21880741]
14. PPP3CC (Serine/threonine-protein phosphatase 2B catalytic subunit gamma isoform) activates [this gene product] [DEPOD, KEGG-MEDICUS, SIGNOR, Wang; PMID 11030334, 9660947, 11062529, 18676376]
15. PRKACA (cAMP-dependent protein kinase catalytic subunit alpha) inhibits [this gene product] [ACSN, NCI-PID, Wang; PMID 10611249, 10788511, 11030334, 15121840]
16. CALM1 (Calmodulin-1) activates [this gene product] [NCI-PID, Wang; PMID 11030334, 12021260, 15121840]
17. CALM2 (Calmodulin-2) activates [this gene product] [NCI-PID, Wang; PMID 11030334, 12021260, 15121840]
18. CALM3 (Calmodulin-3) activates [this gene product] [NCI-PID, Wang; PMID 11030334, 12021260, 15121840]
19. PRKCZ (Protein kinase C zeta type) activates [this gene product] [HPRD, NCI-PID, PhosphoPoint, RLIMS-P, Wang, iPTMnet; PMID 12021260, 17398070]
20. PXN (Paxillin) acts on [this gene product] [TCRcuration; PMID 22865050, 23109003]
21. RCAN1 (Calcipressin-1) acts on [this gene product] [ACSN; PMID 19136967]
22. VRK2 (Serine/threonine-protein kinase VRK2) activates [this gene product] [IntAct, SIGNOR, iPTMnet; PMID 23105117]
23. Signalling regulators without a cited paper, each activates [this gene product]: AGTRAP, CAMLG, CDC42, CHP1, CHP2, FCER1A, FCER1G, FZD3, FZD6, GABRQ, HRAS, IL2, MAP3K8, MS4A2, NUPR1, WIPF1, WNT11, WNT4, WNT5A, WNT6 [Wang]; CCN1 [KEGG]; PPP3CA+PPP3R2, PPP3CB+PPP3R1, PPP3CB+PPP3R2, PPP3CC+PPP3R1, PPP3CC+PPP3R2 [KEGG-MEDICUS]; PPP3R2 [KEGG-MEDICUS, Wang]
24. Signalling regulators without a cited paper, each acts on [this gene product]: SNRK [PhosphoPoint]
25. [this gene product] ([this gene product]) induces transcription of [this gene product] [ExTRI, TFactS; PMID 15743762, 17463169, 21452283, 21964595]
26. E2F4 (Transcription factor E2F4) regulates transcription of [this gene product] [HTRIdb; PMID 17531812]
27. FOXP3 (Forkhead box protein P3) regulates transcription of [this gene product] [HTRIdb; PMID 20554955]
28. RUNX2 (Runt-related transcription factor 2) induces transcription of [this gene product] [ExTRI, GEREDB, NTNU.Curated, ReMap, DoRothEA confidence D; PMID 17103021]
29. hsa-miR-184 targets the mRNA of [this gene product] [miR2Disease, miRTarBase, miRecords; PMID 19286996]
30. Small molecules without a cited paper, each acts on [this gene product]: 126941 [CancerDrugsDB]
31. Phosphorylation at Ser31 by VRK2 [SIGNOR; PMID 23105117]
32. Dephosphorylation at Thr116 by PPP3CB [HPRD; PMID 9660947]
33. Dephosphorylation at Ser168 by PPP3CC [SIGNOR; PMID 11030334]; PPP3CA [SIGNOR; PMID 11030334]; PPP3R1 [SIGNOR; PMID 11030334]; PPP3CB [SIGNOR; PMID 11030334]
34. Phosphorylation at Ser168 by PPP3CC [SIGNOR; PMID 11030334]; PPP3CA [SIGNOR; PMID 11030334]; PPP3R1 [SIGNOR; PMID 11030334]; PPP3CB [SIGNOR; PMID 11030334]
35. Dephosphorylation at Ser171 by PPP3CC [SIGNOR; PMID 11030334]; PPP3CA [SIGNOR; PMID 11030334]; PPP3R1 [SIGNOR; PMID 11030334]; PPP3CB [SIGNOR; PMID 11030334]
36. Phosphorylation at Ser171 by PPP3CC [SIGNOR; PMID 11030334]; PPP3CA [SIGNOR; PMID 11030334]; PPP3R1 [SIGNOR; PMID 11030334]; PPP3CB [SIGNOR; PMID 11030334]
37. Dephosphorylation at Ser172 by PPP3CC [SIGNOR; PMID 11030334]; PPP3CA [SIGNOR; PMID 11030334]; PPP3R1 [SIGNOR; PMID 11030334]; PPP3CB [SIGNOR; PMID 11030334]
38. Phosphorylation at Ser172 by PPP3CC [SIGNOR; PMID 11030334]; PPP3CA [SIGNOR; PMID 11030334]; PPP3R1 [SIGNOR; PMID 11030334]; PPP3CB [SIGNOR; PMID 11030334]
39. Dephosphorylation at Ser174 by PPP3CC [SIGNOR; PMID 11030334]; PPP3CA [SIGNOR; PMID 11030334]; PPP3R1 [SIGNOR; PMID 11030334]; PPP3CB [SIGNOR; PMID 11030334]
40. Phosphorylation at Ser174 by PPP3CC [SIGNOR; PMID 11030334]; PPP3CA [SIGNOR; PMID 11030334]; PPP3R1 [SIGNOR; PMID 11030334]; PPP3CB [SIGNOR; PMID 11030334]
41. Dephosphorylation at Ser175 by PPP3CC [SIGNOR; PMID 11030334]; PPP3CA [SIGNOR; PMID 11030334]; PPP3R1 [SIGNOR; PMID 11030334]; PPP3CB [SIGNOR; PMID 11030334]
42. Phosphorylation at Ser175 by PPP3CC [SIGNOR; PMID 11030334]; PPP3CA [SIGNOR; PMID 11030334]; PPP3R1 [SIGNOR; PMID 11030334]; PPP3CB [SIGNOR; PMID 11030334]
43. Dephosphorylation at Ser177 by PPP3CC [SIGNOR; PMID 11030334]; PPP3CA [SIGNOR; PMID 11030334]; PPP3R1 [SIGNOR; PMID 11030334]; PPP3CB [SIGNOR; PMID 11030334]
44. Phosphorylation at Ser177 by PPP3CC [SIGNOR; PMID 11030334]; PPP3CA [SIGNOR; PMID 11030334]; PPP3R1 [SIGNOR; PMID 11030334]; PPP3CB [SIGNOR; PMID 11030334]
45. Dephosphorylation at Ser180 by PPP3CC [SIGNOR; PMID 11030334]; PPP3CA [SIGNOR; PMID 11030334]; PPP3R1 [SIGNOR; PMID 11030334]; PPP3CB [SIGNOR; PMID 11030334]
46. Phosphorylation at Ser180 by PPP3CC [SIGNOR; PMID 11030334]; PPP3CA [SIGNOR; PMID 11030334]; PPP3R1 [SIGNOR; PMID 11030334]; PPP3CB [SIGNOR; PMID 11030334]
47. Dephosphorylation at Ser213 by PPP3CC [SIGNOR; PMID 11030334]; PPP3CA [SIGNOR; PMID 11030334]; PPP3R1 [SIGNOR; PMID 11030334]; PPP3CB [SIGNOR; PMID 11030334]
48. Phosphorylation at Ser213 by PPP3CC [SIGNOR; PMID 11030334]; PPP3CA [SIGNOR; PMID 11030334]; PPP3R1 [SIGNOR; PMID 11030334]; PPP3CB [SIGNOR; PMID 11030334]
49. Dephosphorylation at Ser217 by PPP3CC [SIGNOR; PMID 11030334]; PPP3CA [SIGNOR; PMID 11030334]; PPP3R1 [SIGNOR; PMID 11030334]; PPP3CB [SIGNOR; PMID 11030334]
50. Phosphorylation at Ser217 by PPP3CC [SIGNOR; PMID 11030334]; PPP3CA [SIGNOR; PMID 11030334]; PPP3R1 [SIGNOR; PMID 11030334]; PPP3CB [SIGNOR; PMID 11030334]
51. Dephosphorylation at Ser221 by PPP3CC [SIGNOR; PMID 11030334]; PPP3CA [SIGNOR; PMID 11030334]; PPP3R1 [SIGNOR; PMID 11030334]; PPP3CB [SIGNOR; PMID 11030334]
52. Phosphorylation at Ser221 by PPP3CC [SIGNOR; PMID 11030334]; PPP3CA [SIGNOR; PMID 11030334]; PPP3R1 [SIGNOR; PMID 11030334]; PPP3CB [SIGNOR; PMID 11030334]
53. Dephosphorylation at Ser268 by PPP3CC [SIGNOR; PMID 11030334]; PPP3CA [SIGNOR; PMID 11030334]; PPP3R1 [SIGNOR; PMID 11030334]; PPP3CB [SIGNOR; PMID 11030334]
54. Phosphorylation at Ser268 by PPP3CC [SIGNOR; PMID 11030334]; PPP3CA [SIGNOR; PMID 11030334]; PPP3R1 [SIGNOR; PMID 11030334]; PPP3CB [SIGNOR; PMID 11030334]
55. Dephosphorylation at Ser274 by PPP3CC [SIGNOR; PMID 11030334]; PPP3CA [SIGNOR; PMID 11030334]; PPP3R1 [SIGNOR; PMID 11030334]; PPP3CB [SIGNOR; PMID 11030334]
56. Phosphorylation at Ser274 by PPP3CC [SIGNOR; PMID 11030334]; PPP3CA [SIGNOR; PMID 11030334]; PPP3R1 [SIGNOR; PMID 11030334]; PPP3CB [SIGNOR; PMID 11030334]
57. Dephosphorylation at Ser276 by PPP3CC [SIGNOR; PMID 11030334]; PPP3CA [SIGNOR; PMID 11030334]; PPP3R1 [SIGNOR; PMID 11030334]; PPP3CB [SIGNOR; PMID 11030334]
58. Phosphorylation at Ser276 by PPP3CC [SIGNOR; PMID 11030334]; PPP3CA [SIGNOR; PMID 11030334]; PPP3R1 [SIGNOR; PMID 11030334]; PPP3CB [SIGNOR; PMID 11030334]
59. Dephosphorylation at Ser280 by PPP3CC [SIGNOR; PMID 11030334]; PPP3CA [SIGNOR; PMID 11030334]; PPP3R1 [SIGNOR; PMID 11030334]; PPP3CB [SIGNOR; PMID 11030334]
60. Phosphorylation at Ser280 by PPP3CC [SIGNOR; PMID 11030334]; PPP3CA [SIGNOR; PMID 11030334]; PPP3R1 [SIGNOR; PMID 11030334]; PPP3CB [SIGNOR; PMID 11030334]
61. Dephosphorylation at Ser326 by PPP3CC [SIGNOR; PMID 11030334]; PPP3CA [SIGNOR; PMID 11030334]; PPP3R1 [SIGNOR; PMID 11030334]; PPP3CB [SIGNOR; PMID 11030334]
62. Phosphorylation at Ser326 by PPP3CC [SIGNOR; PMID 11030334]; PPP3CA [SIGNOR; PMID 11030334]; PPP3R1 [SIGNOR; PMID 11030334]; PPP3CB [SIGNOR; PMID 11030334]
63. Binding partners, no direction known: CREBBP [DIP, HINT, HPRD, Wang; PMID 19060202, 9625762]; EGR1 [HINT, HPRD, InnateDB, NetPath, Wang; PMID 12560487, 19915002]; EGR4 [HPRD, InnateDB, Wang; PMID 12560487]; EP300 [HPRD, Wang; PMID 9625762]; FOXP3 [HINT, HPRD, Wang; PMID 21458306, 15790681]; IRF4 [HPRD, Wang; PMID 11956291]; MED31 [HPRD, SPIKE; PMID 16169070]; MT-CO2 [KEGG]; [this gene product] [BioGRID, DIP, HINT, HPRD, Lit-BM-17, NetPath; PMID 12949493, 18462673, 19060202, 12949491, 14643663, 16873067, 21458306, 38396281, 16880514, 19915002, 8397339]; PIN1 [HPRD, SPIKE; PMID 11356192, 16713569]; VIM [HPRD, SPIKE; PMID 16169070]; YWHAQ [HPRD, SPIKE; PMID 10611249, 16713569]

Intercellular roles and location: intracellular
SIGNOR pathways: SAPK/JNK Signaling
NetPath pathways: B cell receptor (BCR); Kit Receptor; Prolactin; T Cell Receptor (TCR); Wnt
SignaLink pathways: B-cell receptor; T-cell receptor

Target: NFATC2
Identifier: Q13469
Protein name: Nuclear factor of activated T-cells, cytoplasmic 2